Reaction: 2 NAD+ + H2O + GDP-D-mannose <-> 2 NADH + 2 H+ + GDP-D-mannuronate (SABIO-RK)